Norbelladine (cpd16508) in ModelSEED biochemistry

formula C15H18NO3, charge 1, mass 260.0; SMILES Oc1ccc(CC[NH2+]Cc2ccc(O)c(O)c2)cc1; InChIKey YJYUDTAJVLORNV-UHFFFAOYSA-O

Synonyms: 4-({[2-(4-hydroxyphenyl)ethyl]amino}methyl)benzene-1,2-diol; N-[(3,4-dihydroxyphenyl)methyl]-2-(4-hydroxyphenyl)ethan-1-aminium

KEGG C16701; MetaCyc CPD-19420; ChEBI 134001

Formed in:
- 2 H+ + Tyramine + Protocatechualdehyde + Donor-H2 <=> H2O + Norbelladine + Sulfur-Acceptors (rxn55417)
Consumed in:
- Norbelladine => Tyramine + Protocatechualdehyde (rxn12083)
- Norbelladine <=> 2 H+ + 4'-O-Methylnorbelladine (rxn12084, EC 2.1.1.-)
- NADP + Norbelladine <=> NADPH + 2 H+ + norcraugsodine (rxn41130, EC 1.4.1.-)
- S-Adenosyl-L-methionine + Norbelladine <=> S-Adenosyl-homocysteine + H+ + 4'-O-Methylnorbelladine (rxn43486, EC 2.1.1.336)